MNXR198788: S-adenosyl-L-methionine:8-amino-8-demethylriboflavin N-methyltransferase

Reaction: S-adenosyl-L-homocysteine + 8-demethyl-8-(methylamino)riboflavin + H(+) = S-adenosyl-L-methionine + 8-amino-8-demethylriboflavin
Mass and charge balanced.
EC numbers: 2.1.1.343 (8-amino-8-demethylriboflavin N,N-dimethyltransferase)

The same reaction in each source database:
- KEGG R11779 (S-adenosyl-L-methionine:8-amino-8-demethylriboflavin N-methyltransferase): S-Adenosyl-L-methionine + 8-Amino-8-demethylriboflavin <=> S-Adenosyl-L-homocysteine + 8-Demethyl-8-(methylamino)riboflavin
- ModelSEED rxn41301: S-Adenosyl-L-methionine + 8-amino-8-demethylriboflavin = S-Adenosyl-homocysteine + H+ + 8-demethyl-8-(methylamino)riboflavin
